Cell cycle induction in human cardiomyocytes is dependent on biosynthetic pathway activation
Cell cycle induction in human cardiomyocytes is dependent on biosynthetic pathway activation. Riham R.E. Abouleisa, et al. Redox Biol. 2021 Oct;46:102094. PMC8379496, GA1

Figure

Possible Homo sapiens genes, matched automatically to the figure's text: CCND1, CCNB1, B3GNT2, CDK1, CDK4, RASA1, RGS6, PAEP, PREP, PTPN22, DECR1, OGT, PCK2
